Organism: Homo sapiens

Regulation collected from pathway and interaction resources:
- PRKCA (Protein kinase C alpha type) activates [this gene product] [HPRD, PhosphoSite, SIGNOR, iPTMnet, phosphoELM; PMID 16153182, 24248367, 25593322, 19261611]
- PRKACA (cAMP-dependent protein kinase catalytic subunit alpha) activates [this gene product] [CA1, Cui2007, HPRD, PhosphoSite, SIGNOR, Wang, iPTMnet, phosphoELM; PMID 2839485, 16153182]
- Signalling regulators without a cited paper, each activates [this gene product]: AKT1, AKT2, AKT3 [Wang]
- GATA3 (Trans-acting T-cell-specific transcription factor GATA-3) induces transcription of [this gene product] [DoRothEA-A, HTRI, HTRIdb, PAZAR, DoRothEA confidence A; PMID 19559773]
- hsa-miR-211 targets the mRNA of [this gene product] [miRTarBase; PMID 24039954]
- Phosphorylation at Ser292 by PRKCA [PhosphoSite]
- Phosphorylation at Ser293 by PRKCA [PhosphoSite]
- Phosphorylation at Ser312 by PRKCA [HPRD, PhosphoSite, SIGNOR, phosphoELM; PMID 19261611]; PRKACA [HPRD, PhosphoSite, SIGNOR, phosphoELM; PMID 16153182]
- Phosphorylation at Ser428 by PRKCA [HPRD, PhosphoSite, SIGNOR, phosphoELM; PMID 19261611]; PRKACA [HPRD, PhosphoSite, phosphoELM]
- Phosphorylation at Ser438 by PRKCA [PhosphoSite, SIGNOR; PMID 19261611]; PRKACA [PhosphoSite]
- Phosphorylation at Ser465 by PRKCA [PhosphoSite, SIGNOR; PMID 19261611]
- Phosphorylation at Ser492 by PRKCA [HPRD, PhosphoSite, SIGNOR; PMID 19261611]

Intercellular roles and location: intracellular, receptor, transmembrane
NetPath pathways: Leptin

Target: PDE3A
Identifier: Q14432
Protein name: cGMP-inhibited 3',5'-cyclic phosphodiesterase 3A